Operon: dnaB
Organism: Escherichia coli K-12 MG1655
Source: RegulonDB 14.5
Location: 4264314-4265729, forward strand
Promoter sequences: the transcription start is the capital letter

Genes in order:
1. dnaB (b4052): replicative DNA helicase

Transcription units:
- dnaB, from promoter dnaBp, start -31 from dnaB, sequence tgttgccatgtgtcctccagaacgtatcgtcagggtctgcttcatatgataaagtttcgaCccattctttatctcggtaac. Weak evidence.
